Automatic matches of the figure's words to Homo sapiens gene names (unchecked): TRIM22, JAK2, STAT3, MTOR

Caption: Schematic diagram of the TRIM22-JAK2/STAT3 and ERK signaling pathway axis
Paper: Lycorine hydrochloride Suppresses the Proliferation and Invasion of Esophageal Cancer by Targeting TRIM22 and Inhibiting the JAK2/STAT3 and Erk Pathways. Jingyan Liu, et al. Cancers (Basel). 2025 Mar;17(5). PMC11898953, F9
Pathway figure: Lycorine hydrochloride Suppresses the Proliferation and Invasion of Esophageal Cancer by Targeting TRIM22 and Inhibiting the JAK2/STAT3 and Erk Pathways
